Reaction: 2 H+ + 2 NADPH + Naphthazarin <-> 2 NADP+ + 5,8-Dihydroxy-hydronaphthoquinone (SABIO-RK)
MetaNetX Reaction: MNXR129987

Mycobacterium tuberculosis: mycothione reductase (EC 1.8.1.15), mtr (P9WHH3). Source: Expression, purification, and characterization of Mycobacterium tuberculosis mycothione reductase (PMID 10512639).
  - NADPH + Naphthazarin + H+ => NADP+ + 5,8-Dihydroxy-hydronaphthoquinone; cofactor FAD; rate law Michaelis-Menten; recombinant; pH 7.6; Km(Naphthazarin) 0.00034 ± 8e-05 M, concentration(NADPH) 0.0002 M
Rattus norvegicus: thioredoxin-disulfide reductase (EC 1.8.1.9), Txnrd1 (O89049). Source: Interactions of quinones with thioredoxin reductase: a challenge to the antioxidant role of the mammalian selenoprotein (PMID 14604985).
  - NADPH + H+ + Naphthazarin => NADP+ + 5,8-Dihydroxy-hydronaphthoquinone; rate law Ping Pong; recombinant; pH 7, 25 °C; kcat/Km(Naphthazarin) 2.3e+05 ± 2e+04 M^-1 s^-1, concentration(Naphthazarin) 0 to 5e-05 M, kcat 7.4 ± 0.2 s^-1